Pathway figure: Modulation of N-type channels by drugs, toxins, and signaling pathways
Paper: The Physiology, Pathology, and Pharmacology of Voltage-Gated Calcium Channels and Their Future Therapeutic Potential. Gerald W. Zamponi, et al. Pharmacol Rev. 2015 Oct;67(4):821-870. PMC4630564, F5
Possible Homo sapiens genes, matched automatically to the figure's text: NMUR1, DPYSL2

Caption: Modulation of N-type channels by drugs, toxins, and signaling pathways. The major pharmacologically relevant classes of N-type calcium channel active drugs and toxins are shown in pathway 2. This includes pore-blocking peptide toxins such as ω-conotoxin MVIIA, as well as a series of different types of small organic molecules that include piperazines and piperidines, DHPs, and long-chain carbon molecules. N-type channels are modulated by a variety of different signaling pathways either through membrane-delimited actions of activated G proteins activated by GPCRs (pathway 1), or by interfering with scaffolding proteins such as CRMP-2 (pathway 3) (for details, see the text). The image of ω-conotoxin MVIIA is reproduced from Wikipedia (https://en.wikipedia.org/wiki/Ziconotide).
